Dde_1200 regulon
Desulfovibrio desulfuricans G20, RegPrecise 3

Regulator family: CRP
Regulator locus tag: Dde_1200
Regulog: Dde_1200 - Desulfovibrionales
Regulator type: Transcription factor
Size: 4 genes in 1 operons
Method: comparative genomics reconstruction; positions are relative to the first gene's start codon

Regulated operons:
- Dde_1201-Dde_1202-Dde_1203-Dde_1204. Site: TTGTCTCTTGTGAGACAG at -171 (score 7). Genes: Dde_1201: sulfatase, putative; Dde_1202: Thioredoxin domain protein; Dde_1203: Thioredoxin reductase (EC 1.8.1.9); Dde_1204: sodium/dicarboxylate or sulfate cotransporter.
